Reaction: 17beta-hydroxy-5alpha-androstan-3,11-dione + H(+) + NADPH = 11beta-hydroxydihydrotestosterone + NADP(+)
Mass and charge balanced.
Compounds:
- 17beta-hydroxy-5alpha-androstan-3,11-dione (MNXM1132679; chebi:234448), C19H28O3, charge 0, SMILES C[C@]12CCC(=O)C[C@@H]1CC[C@H]1[C@@H]3CC[C@H](O)[C@@]3(C)CC(=O)[C@@H]12
- H(+) (MNXM1; mnx:PROTON), H, charge 1, SMILES [H+]
- NADPH (MNXM738702; chebi:57783), C21H26N7O17P3, charge -4, SMILES NC(=O)C1=CN([C@@H]2O[C@H](COP(=O)([O-])OP(=O)([O-])OC[C@H]3O[C@@H](N4C=NC5=C4N=CN=C5N)[C@H](OP(=O)([O-])[O-])[C@@H]3O)[C@@H](O)[C@H]2O)C=CC1
- 11beta-hydroxydihydrotestosterone (MNXM1132681; metacycM:CPD-23987), C19H30O3, charge 0, SMILES C[C@]12CCC(=O)C[C@@H]1CC[C@@H]1[C@@H]2[C@@H](O)C[C@]2(C)[C@@H](O)CC[C@@H]12
- NADP(+) (MNXM5; chebi:58349), C21H25N7O17P3, charge -3, SMILES NC(=O)C1=CC=C[N+]([C@@H]2O[C@H](COP(=O)([O-])OP(=O)([O-])OC[C@H]3O[C@@H](N4C=NC5=C4N=CN=C5N)[C@H](OP(=O)([O-])[O-])[C@@H]3O)[C@@H](O)[C@H]2O)=C1

The same reaction in each source database:
- MetaCyc: 11beta-hydroxydihydrotestosterone + NADP+ => 11-oxodihydrotestosterone + NADPH + H+

Names: 11beta-hydroxysteroid dehydrogenase
EC numbers: 1.1.1.146 (11beta-hydroxysteroid dehydrogenase)
Source identifiers: MetaCyc RXN-22010
MetaNetX MNXR193603
